Pathway figure: Schematic diagram illustrating the potential effects and underlying mechanisms by which cyclin G2 affects DN
Paper: Cyclin G2 regulates canonical Wnt signalling via interaction with Dapper1 to attenuate tubulointerstitial fibrosis in diabetic nephropathy. Chenyang Zhao, et al. J Cell Mol Med. 2020 Mar;24(5):2749-2760. PMC7077553, F7
Automatic matches of the figure's words to Homo sapiens gene names (unchecked): CHKA, WNT1, WNT5A, WNT6, WNT7A, WNT8A, WNT8B, WNT10B, WNT2B, WNT16, WNT2, WNT3, WNT7B, WNT11, WNT9A, WNT9B, WNT4, WNT10A, WNT5B, WNT3A, CASP14

Caption: Schematic diagram illustrating the potential effects and underlying mechanisms by which cyclin G2 affects DN. The regulation of the pathological progression by cyclin G2 in the DN mouse kidney proceeds through the repression of Wnt signalling. The interaction of cyclin G2 and Dpr1 affects CK1‐mediated phosphorylation of Dpr1 at Ser762, causes degradation of Dvl2, inhibits the expression of β‐catenin and thereby regulates the activity of the Wnt signalling pathway
